POM33 Scer is part of the nuclear pore complex
GO-CAM causal activity model. Organism: Saccharomyces cerevisiae S288C.

Other statements:
- POM33 (part of nuclear pore) [direct assay: PMID 20498018]

Gene products: POM33